# Transferred to 5.6.1.2
EC 3.6.4.2
Class: Hydrolases > Acting on acid anhydrides > Acting on acid anhydrides to facilitate cellular and subcellular movement

Comment
Transferred entry: dynein ATPase. Now EC 5.6.1.2, dynein ATPase

History
EC 3.6.4.2 created 1984 as EC 3.6.1.33, transferred 2000 to EC 3.6.4.2, deleted 2018
